Familial hyperlipidemia type 5 (SBML model, repository wikipathways/sr24-curation)
Converted automatically from a diagram. The converter did not recognize some arrows, so a reaction below may stand for an inhibition or another kind of link.

Familial hyperlipidemias are classified according to the Fredrickson classification. Type V familial hyperlipidemia is also known as combined hyperlipidemia as it look like a combination of type I and type IV. In type V familial hyperlipidemia there is an increase in both chylomicrons and VLDL. Both of the lipoproteins are hydrolyzed by LPL. However, this is mainly caused by mutations in APOA5. APOA5 plays a role in stablizing the APOC2-LPL complex, which is needed to hydrolize VLDL and chylomicrons. Mutations in APOA5 would therefore lead to instability of this complex and less hydrolysis. Some cases have also shown a decrease in LPL itself, which was mostly linked to the VLDL increase.
[-:-] Unknown node in line: BiopaxRef [-:-] Unknown node in line: BiopaxRef [-:-] Unknown node in line: BiopaxRef [STIMULATION:a54c9] Invalid interaction type. [DataNode:d9833] Unknown species type: RoundedRectangle. Using Unknown [DataNode:e084f] Unknown species type: RoundedRectangle. Using Unknown [Label:f6314] Label cannot be part of reaction. Tranforming to Unknown [Label:abb1b] Label cannot be part of reaction. Tranforming to Unknown [Label:b6851] Label cannot be part of reaction. Tranforming to Unknown [-:-] Miriam data (PUBMED: 28766509) for e1a6a already exists. Ignoring... [-:-] Miriam data (PUBMED: 26247089) for c4e2c already exists. Ignoring... [-:-] Miriam data (PUBMED: 30249788) for b685a already exists. Ignoring... [-:-] Miriam data (PUBMED: 28766509) for b685a already exists. Ignoring... [-:-] Miriam data (PUBMED: 26247089) for ed760 already exists. Ignoring... [-:-] Miriam data (PUBMED: 29100061) for a54c9 already exists. Ignoring... [ReducedPhysicalStimulationReaction:a54c9] Reaction should contain only one reactant and one product. [-:-] Miriam data (PUBMED: 32198194) for e1c25 already exists. Ignoring... [-:-] Miriam data (PUBMED: 32198194) for e1c25 already exists. Ignoring... [-:-] Miriam data (PUBMED: 32198194) for e1c25 already exists. Ignoring... [-:-] Miriam data (PUBMED: 29100061) for b7aaf already exists. Ignoring... [-:-] Miriam data (PUBMED: 29100061) for b7aaf already exists. Ignoring... [-:-] Miriam data (PUBMED: 26247089) for cf314 already exists. Ignoring... [HeterodimerAssociationReaction:a7f70] Reaction should contain at least 2 reactants. GraphId: a7f70

Compartments: comp_0 (size 1); default (size 1)

Species
- Chylomicron
 [default]: symbol species_0; initial 0
- APOC2 [default]: symbol species_1; initial 0; Ensembl ENSG00000234906
- Type V [default]: symbol species_2; initial 0
- Chylomicron 
increase [default]: symbol species_3; initial 0
- APOA5 [default]: symbol species_4; initial 0; Ensembl ENSG00000110243
- LDL [default]: symbol species_5; initial 0; CHEBI:47774
- Cholesterol [default]: symbol species_6; initial 0; CHEBI:16113
- CETP [default]: symbol species_7; initial 0; Ensembl ENSG00000087237
- VLDL 
increase [default]: symbol species_8; initial 0
- VLDL [default]: symbol species_9; initial 0; CHEBI:39027
- e613b [default]: symbol species_10; initial 0
- GPIHBP1 [default]: symbol species_11; initial 0; Ensembl ENSG00000277494
- LDLR [comp_0]: symbol species_12; initial 0; Ensembl ENSG00000130164
- LIPC [default]: symbol species_13; initial 0; Ensembl ENSG00000166035
- LCAT [default]: symbol species_14; initial 0; Ensembl ENSG00000213398
- Phospholipid [default]: symbol species_15; initial 0; CHEBI:16247
- LPL [default]: symbol species_16; initial 0; Ensembl ENSG00000175445
- Chylomicron remnant
 [default]: symbol species_17; initial 0
- HDL [default]: symbol species_18; initial 0; CHEBI:47775
- Triglyceride [default]: symbol species_19; initial 0; CHEBI:17855
- Familial hyperlipidemia [default]: symbol species_20; initial 0
- APOA2 [default]: symbol species_21; initial 0; Ensembl ENSG00000158874
- Lipoprotein [default]: symbol species_22; initial 0; CHEBI:6495
- LPL [default]: symbol species_23; initial 0; Ensembl ENSG00000175445
- ce290 [default]: symbol species_24; initial 0
- Cholesterol [default]: symbol species_25; initial 0; CHEBI:16113
- APOA4 [default]: symbol species_26; initial 0; Ensembl ENSG00000110244
- Hyperlipoproteinemia type V [default]: symbol species_27; initial 0
- APOA1 [default]: symbol species_28; initial 0; Ensembl ENSG00000118137
- LRP1 [comp_0]: symbol species_29; initial 0; Ensembl ENSG00000123384
- IDL [default]: symbol species_30; initial 0; CHEBI:132933
- GPIHBP1 [default]: symbol species_31; initial 0; Ensembl ENSG00000277494
- LMF1 [default]: symbol species_32; initial 0; Ensembl ENSG00000103227
- PLTP [default]: symbol species_33; initial 0; Ensembl ENSG00000100979
- SEL1L [default]: symbol species_34; initial 0; Ensembl ENSG00000071537
- f8b5b [comp_0]: symbol species_35; initial 0

Reactions
1. f0089 (biochemical reaction): GPIHBP1 [default] (species_31) => ce290 [default]
   PMID 29100061
2. a9739 (biochemical reaction): LPL [default] (species_23) => VLDL 
increase [default]
   PMID 12655414
3. c3293 (biochemical reaction): APOA5 [default] => VLDL 
increase [default]
   PMID 12655414
4. cf314 (biochemical reaction): HDL [default] => IDL [default]
   catalyst: CETP [default]
   PMID 24426196, PMID 23055695, PMID 26247089
5. b685a (biochemical reaction): Lipoprotein [default] => HDL [default]
   catalyst: e613b [default]
   PMID 28766509, PMID 32120838, PMID 30249788, PMID 31462513, PMID 30333156
6. f9b93 (biochemical reaction): Familial hyperlipidemia [default] => Type V [default]
7. abf72 (biochemical reaction): IDL [default] => LDL [default]
   catalyst: LIPC [default]
   PMID 24426196, PMID 26247089
8. ab0cf (biochemical reaction): APOA5 [default] => Chylomicron 
increase [default]
   PMID 12655414
9. b7aaf (biochemical reaction): VLDL [default] => IDL [default]
   catalysts: APOA5 [default], ce290 [default]
   stimulator: APOC2 [default]
   PMID 29100061, PMID 26247089
10. d61ae (catalysis): LRP1 [comp_0] => f8b5b [comp_0]
   PMID 32198194, PMID 22461740
   transport
11. id6d3c03cc (catalysis): Chylomicron remnant
 [default] => LRP1 [comp_0]
   PMID 32198194
   transport
12. e1a6a (biochemical reaction): Cholesterol [default] (species_6) => HDL [default]
   catalyst: LCAT [default]
   PMID 28766509
13. c8918 (biochemical reaction): Chylomicron 
increase [default] => Hyperlipoproteinemia type V [default]
14. f996e (catalysis): Chylomicron remnant
 [default] => LDLR [comp_0]
   PMID 32198194
   transport
15. d0faf (biochemical reaction): Type V [default] => Hyperlipoproteinemia type V [default]
16. idc014e6db (biochemical reaction): Chylomicron
 [default] => HDL [default]
   PMID 32198194
17. d1d86 (catalysis): LDL [default] => LDLR [comp_0]
   PMID 31676439, PMID 22461740
   transport
18. cd253 (biochemical reaction): VLDL 
increase [default] => Hyperlipoproteinemia type V [default]
19. c4e2c (biochemical reaction): VLDL [default] => HDL [default]
   catalyst: CETP [default]
   PMID 24426196, PMID 23055695, PMID 26247089
20. a54c9: LMF1 [default] => LPL [default] (species_23)
   catalyst: SEL1L [default]
   PMID 29100061
21. e1c25 (biochemical reaction): Chylomicron
 [default] => Chylomicron remnant
 [default]
   catalysts: LPL [default] (species_23), APOA5 [default]
   stimulator: APOC2 [default]
   PMID 32198194
22. d91a8 (catalysis): IDL [default] => LRP1 [comp_0]
   PMID 31676439
   transport
23. ed760 (biochemical reaction): IDL [default] => HDL [default]
   catalyst: CETP [default]
   PMID 24426196, PMID 23055695, PMID 26247089
24. a7f70: LPL [default] (species_23) => GPIHBP1 [default] (species_31)
   PMID 29100061
25. cf1a9 (biochemical reaction): HDL [default] => VLDL [default]
   catalyst: CETP [default]
   PMID 24426196, PMID 23055695, PMID 26247089
26. be973 (catalysis): LDLR [comp_0] => f8b5b [comp_0]
   PMID 32198194, PMID 22461740
   transport